CRAT (Homo sapiens): relations recorded in HumanCyc
The pairs below are inferred automatically from reactions and complexes. Any citations are for those, not for the pair itself.

CRAT catalyses a step that follows the step catalysed by ABHD14B [PMID 12526798, 31478652]; ACAA1 [PMID 1679347, 2351134, 3821403, 6766863, 7487879, 7649996 and 35 more]; ACAA2 [PMID 3759988, 7649996, 7775433, 7923814, 9469587, 9568246 and 12 more]; ACAT1 [PMID 676035, 3759988, 5725512, 11257506, 12526798, 17371050]; ACAT2 [PMID 7654220, 7829107, 11108725, 12526798, 15464416, 15733928]; ACLY [PMID 12526798, 22718913]; ACSS1 [PMID 3759988, 4326157, 11150295, 11257506, 12526798]; ACSS2 [PMID 10843999, 12526798]; ACSS3 [PMID 12526798]; ALDH1B1 [PMID 12526798]; ALDH3A1 [PMID 12526798]; ALDH3B1 [PMID 12526798]; ALDH3B2 [PMID 12526798]; ALDH6A1 [PMID 1527093, 3759988, 6418146, 10947204, 11257506, 12526798]; BBOX1 [PMID 9753662, 12526798]; CPT1A [PMID 9691089, 12526798]; CPT1B [PMID 9344464, 12526798]; CPT1C [PMID 12526798]; CPT2 [PMID 1528846, 1988962, 3759988, 11257506, 11274214, 12526798]; HADHB [PMID 3759988, 7649996, 7775433, 7923814, 9469587, 9568246 and 11 more]; HMGCL [PMID 3759988, 7829107, 8027038, 11111079, 11129331, 12526798]; HMGCLL1 [PMID 12526798, 22865860]; MLYCD [PMID 2351134, 3759988, 7654220, 7829107, 10455107, 11257506 and 4 more]; SCP2 [PMID 1703300, 2351134, 3759988, 7654220, 7829107, 8656081 and 9 more]; VDAC1 [PMID 12526798].
CRAT catalyses a step that follows the step catalysed by VDAC2 [PMID 12526798]; VDAC3 [PMID 12526798].
CRAT catalyses a step that precedes the step catalysed by AACS [PMID 12526798]; ABHD14B [PMID 12526798, 31478652]; ACAA1 [PMID 1679347, 2351134, 3597357, 3759988, 3821403, 4062874 and 41 more]; ACAA2 [PMID 3597357, 3759988, 4062874, 7649996, 7775433, 7923814 and 16 more]; ACAT1 [PMID 676035, 3759988, 5725512, 8584017, 11257506, 12526798 and 1 more]; ACAT2 [PMID 3759988, 7829107, 8584017, 11108725, 11257506, 12526798 and 1 more]; ACLY [PMID 12526798, 22718913]; ACSBG1 [PMID 12526798]; ACSBG2 [PMID 12526798]; ACSF3 [PMID 12526798, 21846720]; ACSL1 [PMID 3759988, 7654220, 7829107, 9784915, 10479480, 10548543 and 7 more]; ACSL3 [PMID 3759988, 7654220, 7829107, 9784915, 10479480, 10675551 and 6 more]; ACSL6 [PMID 12526798, 15655248]; ACSM1 [PMID 3297476, 3759988, 10434065, 11257506, 11470804, 12526798]; ACSM3 [PMID 12526798]; ACSM4 [PMID 12526798]; ACSM5 [PMID 12526798]; ACSM6 [PMID 12526798]; ACSS1 [PMID 3759988, 4326157, 11150295, 11257506, 12526798]; ACSS2 [PMID 10843999, 12526798]; ACSS3 [PMID 12526798]; ALDH1B1 [PMID 12526798]; ALDH3A1 [PMID 12526798]; ALDH3B1 [PMID 12526798]; ALDH3B2 [PMID 12526798].
CRAT catalyses a step that precedes the step catalysed by ALDH6A1 [PMID 1527093, 3759988, 6418146, 10947204, 11257506, 12526798]; BCKDHA [PMID 1429740, 2365818, 2914958, 3718468, 3759988, 9621512 and 2 more]; BCKDHB [PMID 1429740, 2365818, 2699399, 2914958, 3718468, 3759988 and 4 more]; CPT1A [PMID 9691089, 12526798]; CPT1B [PMID 9344464, 12526798]; CPT1C [PMID 12526798]; CPT2 [PMID 1528846, 1988962, 3759988, 11257506, 11274214, 12526798]; DBT [PMID 1429740, 2365818, 2914958, 3718468, 3759988, 9621512 and 2 more]; DHTKD1 [PMID 12526798, 23141293]; DLD [PMID 1429740, 1542694, 2365818, 2914958, 3718468, 3759988 and 5 more]; HADHB [PMID 3597357, 3759988, 4062874, 7639525, 7649996, 7775433 and 16 more]; SCP2 [PMID 1703300, 2351134, 3759988, 7654220, 7829107, 8656081 and 9 more]; SLC27A2 [PMID 2351134, 3759988, 7654220, 7829107, 9784915, 10198260 and 11 more]; SLC27A4 [PMID 12526798, 15653672]; SLC27A5 [PMID 3759988, 6639941, 11257506, 12526798].
CRAT controls consumption of (R)-carnitine [PMID 3759988, 7654220, 7829107, 11257506, 12526798, 15464416]; acetyl-CoA(4-) [PMID 2351134, 3759988, 7829107, 11257506, 12526798, 12562770].
CRAT controls production of O-acetylcarnitine [PMID 12526798]; coenzyme A(4-) [PMID 2351134, 3759988, 7654220, 7829107, 11257506, 12526798 and 2 more].